BioModels BIOMD0000000732: Kirschner1998_Immunotherapy_Tumour

Organism: Homo sapiens
Publication: PMID 9785481
Annotated as: NCIT:C153548, GO:0002347

Compartments: Microenvr (size 1) NCIT:C94498

Species
- Source: initial 0; fixed
- Tumor: initial 1; EFO:0000616
- Sink: initial 0; fixed
- IL2: initial 0; UniProt P60568 IL2
- Immune_cells: initial 0; BTO:0000801; BTO:0000914; BTO:0000289; NCIT:C132890

Reactions
1. Tumor_growth: Source => Tumor
   rate = COMpartment * equation_for_Tumor_Growth(r2, b, Tumor)
2. Tumor Killing: Tumor => Sink
   modifier: Immune_cells (raises the rate)
   rate = COMpartment * equation_for_Tumor_Killing(a, Immune_cells, Tumor, g2)
   GO:0001906
3. Immune cell Activation: Source => Immune_cells
   modifiers: Tumor (raises the rate), IL2
   rate = COMpartment * equation_for_immune_cell_activation(s1, c, Tumor, p1, Immune_cells, IL2, g1)
4. Immune cell Utilization: Immune_cells => Sink
   rate = COMpartment * mu2 * Immune_cells
5. IL2 Synthesis: Source => IL2
   modifiers: Immune_cells (raises the rate), Tumor (raises the rate)
   rate = COMpartment * Euuation_for_IL2_Production(s2, p2, Immune_cells, Tumor, g3)
6. IL2 Degradation: IL2 => Sink
   rate = COMpartment * mu3 * IL2

Functions
- equation_for_Tumor_Growth(r2, b, Tumor) = r2 * (1 - b * Tumor) * Tumor
- equation_for_Tumor_Killing(a, E, T, g2) = a * E * T / (g2 + T)
- equation_for_immune_cell_activation(s1, c, T, p1, E, IL, g1_IL) = s1 + c * T + p1 * E * IL / g1_IL
- Euuation_for_IL2_Production(s2, p2, E, T, g3) = s2 + p2 * E * T / (g3 + T)

Parameters
tau = 1 1/d; mu2 = 0.03 1/d; c = 0.035 1/d; p1 = 0.1245 1/d; g1 = 2e+07 l; s1 = 0 1/d; r2 = 0.18 1/d; a = 1 1/d; b = 1e-09 l; g2 = 100000 l; mu3 = 10 1/d; p2 = 5 1/d
g3 = 1000 l; s2 = 0 1/d